Diphenhydramine
Danio rerio, Comparative Toxicogenomics Database, MeSH D004155

Interactions in context:
- Diphenhydramine binds to and affects the activity of HRH1 protein (PMID 17496723)
- Diphenhydramine binds to and results in decreased activity of KCNH2 protein (PMID 14678746)
